Reaction: 1D-myo-inositol 1,4-bisphosphate (MNXM1103941) + H(+) (MNXM1) + 1,2-Diacyl-sn-glycerol (MNXM738570) = 1-Phosphatidyl-1D-myo-inositol 4-phosphate (MNXM1105932) + H2O (WATER)
Mass and charge balanced.

The same reaction in each source database:
- KEGG: 1-Phosphatidyl-1D-myo-inositol 4-phosphate + H2O <=> 1D-myo-Inositol 1,4-bisphosphate + 1,2-Diacyl-sn-glycerol

Names: 1-phosphatidyl-1D-myo-inositol-4-phosphate inositolbisphosphohydrolase; phosphoinositide phospholipase C
EC numbers: 3.1.4.11 (phosphoinositide phospholipase C)
Source identifiers: KEGG R10952
MetaNetX MNXR150961
